Pathway: L-methionine biosynthesis via de novo pathway
Organism: Rickettsia typhi (strain ATCC VR-144 / Wilmington)

Class: Amino-acid biosynthesis

Sub-pathway: L-homoserine from L-aspartate
Step 1 of 3: Aspartokinase, gene lysC (RT0738), UniProt Q68VZ7, EC 2.7.2.4
  L-aspartate + ATP = 4-phospho-L-aspartate + ADP [RHEA:23776]
Step 2 of 3: Aspartate-semialdehyde dehydrogenase, gene asd (RT0306), UniProt Q68X56, EC 1.2.1.11
  L-aspartate 4-semialdehyde + phosphate + NADP(+) = 4-phospho-L-aspartate + NADPH + H(+) [RHEA:24284]
  Function: Catalyzes the NADPH-dependent formation of L-aspartate-semialdehyde (L-ASA) by the reductive dephosphorylation of L-aspartyl-4-phosphate.
  Evidence for the pathway: by sequence model
